A compound

## Properties
Formula: C44H72O11
Exact mass: 776.5075
Mol weight: 777.0359

This compound is Oligomycin D.
KEGG compound C11314
Also called: Rutamycin

## Comment
Same as: D05778

## Cross-references
CAS: 1404-59-7
PubChem: 13489
ChEBI: 7753
NIKKAJI: J14.347B
